Relations of Homo sapiens FBXW2 in Comparative Toxicogenomics Database, through Pathway Commons

FBXW2 is affected by Arsenic [PMID 25304211]; N(alpha)-methyl-L-tryptophan [PMID 31054353]; Resveratrol [PMID 23557933]; Vitamin E [PMID 19244175]; benzene [PMID 19162166]; benzo[a]pyrene [PMID 27901495]; butanal [PMID 26079696]; cyclosporin A [PMID 25562108]; indometacin [PMID 16984733]; nickel dichloride [PMID 17312168, 17547211]; pentanal [PMID 26079696]; phenol [PMID 17547211]; testosterone [PMID 33359661]; valproic acid [PMID 23179753, 27188386, 28001369, 29154799].